Phopshorylated protein BNI1 (Protein BNI1, BNI1, UniProt P41832)

Organism: Saccharomyces cerevisiae S288C
Modifications: Phosphate on BNI1

Regulation
Mitogen-activated protein kinase FUS3 activates (+) Phopshorylated protein BNI1

Function
Required for the assembly of F-actin structures, such as actin cables and stress fibers. Nucleates actin filaments. Binds to the barbed end of the actin filament and acts as leaky capper, slowing both polymerization and depolymerization. Protects the growing actin fiber from tight capping proteins and so increases the time of elongation and the total amount of F-actin. May organize microtubules by mediating spindle positioning and movement in the budding process. Potential target of the RHO family members. - UniProt